Ortholog: iterative type I polyketide synthase KedU38
KEGG ortholog K21221
Symbol: kedU38

Pathways:
Biosynthesis of enediyne antibiotics (map01059)
Metabolic pathways (map01100)

Modules:
Kedarcidin 2-hydroxynaphthoate moiety biosynthesis, malonyl-CoA => 3,6,8-trihydroxy-2-naphthoate => 3-hydroxy-7,8-dimethoxy-6-isopropoxy-2-naphthoyl-CoA (M00831)

Functional classification:
KEGG Orthology (KO) > Brite Hierarchies > Protein families: metabolism > Polyketide biosynthesis proteins
Polyketide biosynthesis proteins > Polyketide synthase (PKS) > Iterative type I PKS > Bacterial type

Cross-references:
COG: COG0331 COG3321

References:
Lohman JR et al. Cloning and sequencing of the kedarcidin biosynthetic gene cluster from Streptoalloteichus sp. ATCC 53650 revealing new insights into biosynthesis of the enediyne family of antitumor antibiotics. Mol Biosyst 9:478-91 (2013) doi:10.1039/c3mb25523a
